MIR642A: innate immunity interactions
Curated in InnateDB. Organism: Homo sapiens.

EGR1 interacts with MIR642A (physical association; MIR642A dna). chromatin immunoprecipitation assay, lymphocyte, chronic myeloid leukemia cell line, PMID 20811575